alpha-Kdo-(2->6)-lipid IVA (P. putida) (cpd46739) in ModelSEED biochemistry

formula C64H113N2O30P2, charge -5, mass 1452.54; SMILES CCCCCCCCC[C@@H](O)CC(=O)N[C@H]1[C@H](OC[C@H]2O[C@H](OP(=O)([O-])[O-])[C@H](NC(=O)C[C@H](O)CCCCCCCCC)[C@@H](OC(=O)C[C@H](O)CCCCCCC)[C@@H]2O)O[C@H](CO[C@]2(C(=O)[O-])C[C@@H](O)[C@@H](O)[C@@H]([C@H](O)CO)O2)[C@@H](OP(=O)([O-])[O-])[C@@H]1OC(=O)C[C@H](O)CCCCCCC; InChIKey DWSNIADVQUGCDX-BSDFNNATSA-I

Synonyms: (KDO)-lipid IVA (P. putida); 3-Deoxy-D-manno-octulosonyl-lipid IV(A) (P. putida)

MetaCyc CPD-22408

Formed in:
- CMP-KDO + lipid IVA (P. putida) => CMP + H+ + alpha-Kdo-(2->6)-lipid IVA (P. putida) (rxn58588)
Consumed in:
- CMP-KDO + alpha-Kdo-(2->6)-lipid IVA (P. putida) => CMP + H+ + alpha-Kdo-(2->4)-alpha-Kdo-(2->6)-lipid IVA (P. putida) (rxn59767)